Regulator: CARM1
Type: protein
Organism: Homo sapiens
Identifier: Q86X55
Protein name: Histone-arginine methyltransferase CARM1

Targets:
1. CARM1 down-regulates Differentiation (phenotype) (indirect). PMID 24332853
2. CARM1 down-regulates the activity of MDH1 by acetylation at Arg230. PMID 27840030
3. CARM1 is a component of MAPK12/CARM1 (complex). PMID 29681515
4. CARM1 up-regulates MEF2A by methylation. PMID 29163212
5. CARM1 up-regulates PAX7 by methylation. PMID 29681515, PMID 22863532
6. CARM1 up-regulates the activity of SMARCC1 by methylation at Arg1064. PMID 24434208
7. CARM1 down-regulates the activity of RUNX1 by methylation at Arg223. PMID 24332853